One subsystem of iECNA114_1301, a genome-scale metabolic model of Escherichia coli NA114: 141 reactions and 84 genes.
The model file names no subsystems; reactions are grouped by the subsystem or pathway that their identifiers have in BiGG, VMH, KEGG or MetaCyc, so a group may be only a fragment of its pathway.

reaction | equation | compartment | EC | gene rule | PMID
2',3'-cyclic-nucleotide phosphodiesterase (UMP) (periplasm) | 2',3'-Cyclic UMP + H2O → 3 UMP + H+ | periplasm | 3.1.4.16 | cpdB [ECNA114_4436] | -
3'-nucleotidase (UMP) (periplasm) | 3 UMP + H2O → Phosphate + Uridine | periplasm | 3.1.3.6 | cpdB [ECNA114_4436] | -
2',3'-cyclic-nucleotide phosphodiesterase (CMP) (periplasm) | 2',3'-Cyclic CMP + H2O → 3 CMP + H+ | periplasm | 3.1.4.16 | cpdB [ECNA114_4436] | -
3'-nucleotidase (CMP) (periplasm) | 3 CMP + H2O → Cytidine + Phosphate | periplasm | 3.1.3.6 | cpdB [ECNA114_4436] | -
2',3'-cyclic-nucleotide phosphodiesterase (AMP) (periplasm) | 2',3'-Cyclic AMP + H2O → 3 AMP + H+ | periplasm | 3.1.4.16 | cpdB [ECNA114_4436] | -
3'-nucleotidase (AMP) (periplasm) | 3 AMP + H2O → Adenosine + Phosphate | periplasm | 3.1.3.6 | cpdB [ECNA114_4436] | -
2',3'-cyclic-nucleotide phosphodiesterase (GMP) (periplasm) | 2',3'-Cyclic GMP + H2O → Guanosine 3 phosphate + H+ | periplasm | 3.1.4.16 | cpdB [ECNA114_4436] | -
3'-nucleotidase (GMP) (periplasm) | Guanosine 3 phosphate + H2O → Guanosine + Phosphate | periplasm | 3.1.3.6 | cpdB [ECNA114_4436] | -
ADPribose diphosphatase | ADPribose + H2O → AMP + 2 H+ + Alpha-D-Ribose 5-phosphate | cytosol | 3.6.1.13 | nudE [ECNA114_3494] or nudF [ECNA114_3125] | -
Adenylate kinase | AMP + ATP ⇌ 2 ADP | cytosol | 2.7.4.3 | ECNA114_0453 | -
Adentylate kinase (GTP) | AMP + GTP ⇌ ADP + GDP | cytosol | 2.7.4.10, 2.7.4.4 | ECNA114_0453 | -
Adenylate cyclase | ATP → CAMP + Diphosphate | cytosol | 4.6.1.1 | cyaA [ECNA114_3942] | -
3',5'-cyclic-nucleotide phosphodiesterase | CAMP + H2O → AMP + H+ | cytosol | 3.1.4.53, 3.1.4.17 | dos [ECNA114_3660] | -
AMP nucleosidase | AMP + H2O → Adenine + Alpha-D-Ribose 5-phosphate | cytosol | 3.2.2.4 | ECNA114_2056 | -
Adenine phosphoribosyltransferase | Adenine + 5-Phospho-alpha-D-ribose 1-diphosphate → AMP + Diphosphate | cytosol | 2.4.2.8, 2.4.2.7 | apt [ECNA114_0448] | -
Adenine deaminase | Adenine + H2O + H+ → Hypoxanthine + Ammonium | cytosol | 3.5.4.2 | ECNA114_3819 | -
Hypoxanthine dehydrogenase | H2O + Hypoxanthine + NAD+ → H+ + NADH + Xanthine | cytosol | 1.17.1.4 | ECNA114_2907 and ygeT [ECNA114_2908] and ECNA114_2909 | -
Purine-nucleoside phosphorylase (Xanthosine) | Phosphate + Xanthosine ⇌ Alpha-D-Ribose 1-phosphate + Xanthine | cytosol | 2.4.2.1, 2.4.2.- | xapA [ECNA114_2483] | -
Purine-nucleoside phosphorylase (Adenosine) | Adenosine + Phosphate ⇌ Adenine + Alpha-D-Ribose 1-phosphate | cytosol | 2.4.2.1 | deoD [ECNA114_4626] | -
Purine-nucleoside phosphorylase (Deoxyadenosine) | Deoxyadenosine + Phosphate ⇌ 2-Deoxy-D-ribose 1-phosphate + Adenine | cytosol | 2.4.2.1 | deoD [ECNA114_4626] | -
Deoxyuridine phosphorylase | Deoxyuridine + Phosphate ⇌ 2-Deoxy-D-ribose 1-phosphate + Uracil | cytosol | 2.4.2.3, 2.4.2.1, 2.4.2.4, 2.4.2.2 | deoA [ECNA114_4624] or deoD [ECNA114_4626] | -
Purine-nucleoside phosphorylase (Deoxyguanosine) | Deoxyguanosine + Phosphate ⇌ 2-Deoxy-D-ribose 1-phosphate + Guanine | cytosol | 2.4.2.1, 2.4.2.4 | xapA [ECNA114_2483] or deoD [ECNA114_4626] | -
Purine-nucleoside phosphorylase (Deoxyinosine) | Deoxyinosine + Phosphate ⇌ 2-Deoxy-D-ribose 1-phosphate + Hypoxanthine | cytosol | 2.4.2.1, 2.4.2.4 | xapA [ECNA114_2483] or deoD [ECNA114_4626] | -
Thymidine phosphorylase | Phosphate + Thymidine ⇌ 2-Deoxy-D-ribose 1-phosphate + Thymine | cytosol | 2.4.2.4, 2.4.2.2 | deoA [ECNA114_4624] | -
Hypoxanthine phosphoribosyltransferase (Hypoxanthine) | Hypoxanthine + 5-Phospho-alpha-D-ribose 1-diphosphate → IMP + Diphosphate | cytosol | 2.4.2.8 | ECNA114_0258 or ECNA114_0117 | -
5'-nucleotidase (IMP) | H2O + IMP → Inosine + Phosphate | cytosol | 3.1.3.5, 3.1.3.99 | surE [ECNA114_2782] | -
Inosine hydrolase | H2O + Inosine → Hypoxanthine + D-Ribose | cytosol | 3.2.2.8, 3.2.2.2, 3.2.2.1 | ECNA114_0014 | -
Purine-nucleoside phosphorylase (Inosine) | Inosine + Phosphate ⇌ Hypoxanthine + Alpha-D-Ribose 1-phosphate | cytosol | 2.4.2.15, 2.4.2.1 | xapA [ECNA114_2483] or deoD [ECNA114_4626] | -
Purine-nucleoside phosphorylase (Guanosine) | Guanosine + Phosphate ⇌ Guanine + Alpha-D-Ribose 1-phosphate | cytosol | 2.4.2.15, 2.4.2.1 | xapA [ECNA114_2483] or deoD [ECNA114_4626] | -
Guanine deaminase | Guanine + H2O + H+ → Ammonium + Xanthine | cytosol | 3.5.4.3 | ygfP [ECNA114_2924] | -
Xanthine dehydrogenase | H2O + NAD+ + Xanthine → H+ + NADH + Urate | cytosol | 1.17.1.4 | ECNA114_2907 and ygeT [ECNA114_2908] and ECNA114_2909 | -
Xanthine phosphoribosyltransferase | 5-Phospho-alpha-D-ribose 1-diphosphate + Xanthine → Diphosphate + Xanthosine 5'-phosphate | cytosol | 2.4.2.8, 2.4.2.22 | ECNA114_0258 | -
5'-nucleotidase (XMP) | H2O + Xanthosine 5'-phosphate → Phosphate + Xanthosine | cytosol | 3.1.3.5 | surE [ECNA114_2782] | -
Xanthosine hydrolase | H2O + Xanthosine → D-Ribose + Xanthine | cytosol | 3.2.2.1 | ECNA114_0014 | -
Guanine phosphoribosyltransferase | Guanine + 5-Phospho-alpha-D-ribose 1-diphosphate → GMP + Diphosphate | cytosol | 2.4.2.8, 2.4.2.7, 2.4.2.22 | ECNA114_0258 or ECNA114_0117 | -
Guanylate kinase (GMP:ATP) | ATP + GMP ⇌ ADP + GDP | cytosol | 2.7.4.8 | gmk [ECNA114_3792] | -
5'-nucleotidase (GMP) | GMP + H2O → Guanosine + Phosphate | cytosol | 3.1.3.5 | surE [ECNA114_2782] | -
Guanosine kinase | ATP + Guanosine → ADP + GMP + H+ | cytosol | 2.7.1.73 | ECNA114_0456 | -
Pyrimidine-nucleoside phosphorylase (uracil) | Phosphate + Uridine ⇌ Alpha-D-Ribose 1-phosphate + Uracil | cytosol | 2.4.2.3, 2.4.2.2 | udp [ECNA114_4136] | -
Dihydrouracil dehydrogenase (NAD) | 5,6-dihydrouracil + NAD+ ⇌ H+ + NADH + Uracil | cytosol | 1.3.1.1 | ECNA114_2237 and ECNA114_2236 | -
Pyrimidine oxygenase | H+ + NADH + O2 + Uracil → NAD+ + Ureidoacrylate peracid | cytosol | - | ECNA114_1083 and rutF [ECNA114_1078] | -
Peroxyureidoacrylate hydrolase | H2O + Ureidoacrylate peracid → Carbamate + H+ + Peroxyaminoacrylate | cytosol | 3.5.1.110 | ycdL [ECNA114_1082] | -
Carbamate deaminase | Carbamate + 2 H+ → CO2 + Ammonium | cytosol | 4.2.1.104, 3.5.1.110 | none (spontaneous) | -
Peroxyaminoacrylate reductase | NADH + Peroxyaminoacrylate → 3-Aminoacrylate + H2O + NAD+ | cytosol | - | rutC [ECNA114_1081] | -
3-aminoacrylate hydrolase | 3-Aminoacrylate + H2O + H+ → Malonate semialdehyde + Ammonium | cytosol | 3.5.1.- | ECNA114_1080 | -
Malonic semialdehyde reductase | H+ + Malonate semialdehyde + NADPH → 3-Hydroxypropanoate + NADP+ | cytosol | 1.1.1.298, 1.1.1.- | rutE [ECNA114_1079] or ydfG [ECNA114_1620] | -
Uracil phosphoribosyltransferase | 5-Phospho-alpha-D-ribose 1-diphosphate + Uracil → Diphosphate + UMP | cytosol | 2.4.2.9 | upp [ECNA114_2571] | -
5'-nucleotidase (UMP) | H2O + UMP → Phosphate + Uridine | cytosol | 3.1.3.5 | surE [ECNA114_2782] or yjjG [ECNA114_4614] | -
Uridine kinase (GTP:Uridine) | GTP + Uridine → GDP + H+ + UMP | cytosol | 2.7.1.48 | udk [ECNA114_2164] | -
UMP kinase | ATP + UMP ⇌ ADP + UDP | cytosol | 2.7.4.4, 2.7.4.22, 2.7.4.14 | cmk [ECNA114_0996] or pyrH [ECNA114_0160] | -
Insosine kinase | ATP + Inosine → ADP + H+ + IMP | cytosol | 2.7.1.73 | ECNA114_0456 | -
Ap4A synthetase | 2 ATP + H+ → P1,P4-Bis(5'-adenosyl) tetraphosphate + Diphosphate | cytosol | 2.7.7 | lysS1 [ECNA114_2931] | -
Ap4A hydrolase | P1,P4-Bis(5'-adenosyl) tetraphosphate + H2O → 2 ADP + 2 H+ | cytosol | 3.6.1.41 | apaH [ECNA114_0039] | -
Ap5A hydrolase | P1,P5-Bis(5'-adenosyl) pentaphosphate + H2O → ADP + ATP + 2 H+ | cytosol | 3.6.1.61 | apaH [ECNA114_0039] | -
ATP amine hydrolysis (spontaneous) | ATP + H2O + H+ → ITP + Ammonium | cytosol | 3.5.4.17, 3.5.4.18 | none (spontaneous) | -
Adentylate kinase (ITP) | AMP + ITP ⇌ ADP + IDP | cytosol | - | ECNA114_0453 | -
Nucleoside-triphosphatase (ITP) | H2O + ITP → H+ + IDP + Phosphate | cytosol | 3.6.1.5 | yjeQ [ECNA114_4380] or yjjX [ECNA114_4636] | -
Nucleoside triphosphate pyrophosphorylase (itp) | H2O + ITP → H+ + IMP + Diphosphate | cytosol | 3.6.1.8, 3.6.1.-, 3.6.1.9 | ECNA114_3002 | -
CMP nucleosidase | CMP + H2O → Cytosine + Alpha-D-Ribose 5-phosphate | cytosol | 3.2.2.10 | - | -
Cytosine deaminase | Cytosine + H2O + H+ → Ammonium + Uracil | cytosol | 3.5.4.1 | codA [ECNA114_0324] | -
Cytidylate kinase (CMP) | ATP + CMP ⇌ ADP + CDP | cytosol | 2.7.4.25, 2.7.4.14 | cmk [ECNA114_0996] | -
Nucleoside-diphosphate kinase (ATP:CDP) | ATP + CDP ⇌ ADP + CTP | cytosol | 2.7.4.6 | ndk [ECNA114_2596] or ECNA114_0453 | -
Nucleoside triphosphate pyrophosphorylase (ctp) | CTP + H2O → CMP + H+ + Diphosphate | cytosol | 3.6.1.8, 3.6.1.9, 3.6.1.65 | ECNA114_1805 or mazG [ECNA114_2818] | -
Nucleoside-triphosphatase (CTP) | CTP + H2O → CDP + H+ + Phosphate | cytosol | 3.6.1.5, 3.6.1.15 | yjeQ [ECNA114_4380] | -
Ribonucleoside-diphosphate reductase (CDP) | CDP + Reduced thioredoxin → DCDP + H2O + Oxidized thioredoxin | cytosol | 1.17.4.1 | ((nrdA [ECNA114_2327] and nrdB [ECNA114_2328]) and trxA [ECNA114_3919]) or ((nrdA [ECNA114_2327] and nrdB [ECNA114_2328]) and trxC [ECNA114_2655]) | -
Cytidylate kinase (dCMP) | ATP + DCMP ⇌ ADP + DCDP | cytosol | 2.7.4.13, 2.7.4.14, 2.7.4.25 | cmk [ECNA114_0996] | -
Nucleoside-diphosphate kinase (ATP:dCDP) | ATP + DCDP ⇌ ADP + DCTP | cytosol | 2.7.4.6 | ECNA114_0453 or ndk [ECNA114_2596] | -
DCTP deaminase | DCTP + H2O + H+ → DUTP + Ammonium | cytosol | 3.5.4.13 | dcd [ECNA114_2163] | -
DUTP diphosphatase | DUTP + H2O → DUMP + H+ + Diphosphate | cytosol | 3.6.1.-, 3.6.1.23, 3.6.1.9 | dut [ECNA114_3785] or yfaO [ECNA114_2344] | -
5'-nucleotidase (dUMP) | DUMP + H2O → Deoxyuridine + Phosphate | cytosol | 3.1.3.5, 3.1.3.89 | yfbR [ECNA114_2381] or surE [ECNA114_2782] or yjjG [ECNA114_4614] | -
Deoxyuridine kinase (ATP:Deoxyuridine) | ATP + Deoxyuridine → ADP + DUMP + H+ | cytosol | 2.7.1.145, 2.7.1.21 | ECNA114_1409 | -
Thymidylate synthase | DUMP + 5,10-Methylenetetrahydrofolate → 7,8-Dihydrofolate + DTMP | cytosol | 2.1.1.45 | thyA [ECNA114_2885] | -
DTMP kinase | ATP + DTMP ⇌ ADP + DTDP | cytosol | 2.7.4.13, 2.7.4.12, 2.7.4.9 | ECNA114_1155 | -
Nucleoside-diphosphate kinase (ATP:dTDP) | ATP + DTDP ⇌ ADP + DTTP | cytosol | 2.7.4.6 | ECNA114_0453 or ndk [ECNA114_2596] | -
Nucleoside triphosphate pyrophosphorylase (dttp) | DTTP + H2O → DTMP + H+ + Diphosphate | cytosol | 3.6.1.19, 3.6.1.9 | mazG [ECNA114_2818] or yfaO [ECNA114_2344] | -
5'-nucleotidase (dTMP) | DTMP + H2O → Phosphate + Thymidine | cytosol | 3.1.3.35, 3.1.3.89, 3.1.3.5 | yfbR [ECNA114_2381] or surE [ECNA114_2782] or yjjG [ECNA114_4614] | -
Thymidine kinase (ATP:thymidine) | ATP + Thymidine → ADP + DTMP + H+ | cytosol | 2.7.1.145, 2.7.1.21 | ECNA114_1409 | -
Uridylate kinase (dUMP) | ATP + DUMP ⇌ ADP + DUDP | cytosol | 2.7.4.13, 2.7.4.4, 2.7.4.9 | pyrH [ECNA114_0160] | -
Nucleoside-diphosphate kinase (ATP:dUDP) | ATP + DUDP ⇌ ADP + DUTP | cytosol | 2.7.4.6 | ndk [ECNA114_2596] or ECNA114_0453 | -
Nucleoside triphosphate pyrophosphorylase (dctp) | DCTP + H2O → DCMP + H+ + Diphosphate | cytosol | 3.6.1.9, 3.6.1.12, 3.6.1.65 | mazG [ECNA114_2818] or yfaO [ECNA114_2344] or ECNA114_1805 | -
5'-nucleotidase (dCMP) | DCMP + H2O → Deoxycytidine + Phosphate | cytosol | 3.1.3.5, 3.1.3.89 | surE [ECNA114_2782] or yfbR [ECNA114_2381] | -
Deoxycytidine deaminase | Deoxycytidine + H2O + H+ → Deoxyuridine + Ammonium | cytosol | 3.5.4.5 | cdd [ECNA114_2233] | -
Ribonucleoside-diphosphate reductase (CDP) (glutaredoxin) | CDP + Glutaredoxin (reduced) → DCDP + Glutaredoxin (oxidized) + H2O | cytosol | - | (grxA [ECNA114_0791] and (nrdE [ECNA114_2707] and nrdF [ECNA114_2708])) or (grxC [ECNA114_3763] and (nrdE [ECNA114_2707] and nrdF [ECNA114_2708])) or (ydhD [ECNA114_1701] and (nrdE [ECNA114_2707] and nrdF [ECNA114_2708])) or (grxB [ECNA114_1122] and (nrdE [ECNA114_2707] and nrdF [ECNA114_2708])) | -
Ribonucleoside-triphosphate reductase (CTP) (flavodoxin) | CTP + 2 Flavodoxin reduced + 2 H+ → DCTP + 2 Flavodoxin semi oxidized + H2O | cytosol | - | (fldA [ECNA114_0623] and fpr [ECNA114_4063] and nrdD [ECNA114_4460] and nrdG [ECNA114_4459]) or (fldB [ECNA114_2937] and fpr [ECNA114_4063] and nrdD [ECNA114_4460] and nrdG [ECNA114_4459]) or (fldA [ECNA114_0623] and nrdD [ECNA114_4460]) or (fldB [ECNA114_2937] and nrdD [ECNA114_4460]) | -
GTP amine hydrolysis (spontaneous) | GTP + H2O + H+ → Ammonium + XTP | cytosol | - | none (spontaneous) | -
Nucleoside-triphosphatase (XTP) | H2O + XTP → H+ + Phosphate + XDP | cytosol | 3.6.1 | yjjX [ECNA114_4636] | -
Nucleoside triphosphate pyrophosphorylase (xtp) | H2O + XTP → H+ + Diphosphate + Xanthosine 5'-phosphate | cytosol | 3.6.1.66, 3.6.1.- | ECNA114_3002 | -
Guanylate cyclase | GTP → 3',5'-Cyclic GMP + Diphosphate | cytosol | 4.6.1.2, 4.6.1.1 | - | -
3',5'-cyclic-nucleotide phosphodiesterase | 3',5'-Cyclic GMP + H2O → GMP + H+ | cytosol | 3.1.4.35, 3.1.4.17 | dos [ECNA114_3660] | -
Gp4G hydrolase | P1,P4-Bis(5'-guanosyl) tetraphosphate + H2O → 2 GDP + 2 H+ | cytosol | - | apaH [ECNA114_0039] | -
Nucleoside-diphosphate kinase (ATP:GDP) | ATP + GDP ⇌ ADP + GTP | cytosol | 2.7.4.6 | ECNA114_0453 or ndk [ECNA114_2596] | -
5'-nucleotidase (XMP) | H2O + Xanthosine 5'-phosphate → Phosphate + Xanthosine | periplasm | 3.1.3.5 | ushA [ECNA114_0459] or aphA [ECNA114_4227] | -
5'-nucleotidase (IMP) | H2O + IMP → Inosine + Phosphate | periplasm | 3.1.3.5, 3.1.3.99 | ushA [ECNA114_0459] or aphA [ECNA114_4227] | -
Nucleoside-diphosphate kinase (ATP:UDP) | ATP + UDP ⇌ ADP + UTP | cytosol | 2.7.4.6 | ECNA114_0453 or ndk [ECNA114_2596] | -
Nucleoside triphosphate pyrophosphorylase (utp) | H2O + UTP → H+ + Diphosphate + UMP | cytosol | 3.6.1.8, 3.6.1.9 | mazG [ECNA114_2818] | -
Ribonucleoside-triphosphate reductase (UTP) (flavodoxin) | 2 Flavodoxin reduced + 2 H+ + UTP → DUTP + 2 Flavodoxin semi oxidized + H2O | cytosol | - | (fldA [ECNA114_0623] and fpr [ECNA114_4063] and nrdD [ECNA114_4460] and nrdG [ECNA114_4459]) or (fldB [ECNA114_2937] and fpr [ECNA114_4063] and nrdD [ECNA114_4460] and nrdG [ECNA114_4459]) or (fldA [ECNA114_0623] and nrdD [ECNA114_4460]) or (fldB [ECNA114_2937] and nrdD [ECNA114_4460]) | -
5'-nucleotidase (dIMP) (periplasm) | DIMP C10H12N4O7P + H2O → Deoxyinosine + Phosphate | periplasm | - | ushA [ECNA114_0459] or aphA [ECNA114_4227] | -
5'-nucleotidase (dUMP) | DUMP + H2O → Deoxyuridine + Phosphate | periplasm | 3.1.3.5, 3.1.3.89 | ushA [ECNA114_0459] or aphA [ECNA114_4227] | -
5'-nucleotidase (UMP) | H2O + UMP → Phosphate + Uridine | periplasm | 3.1.3.5 | ushA [ECNA114_0459] or aphA [ECNA114_4227] | -
5'-nucleotidase (dCMP) | DCMP + H2O → Deoxycytidine + Phosphate | periplasm | 3.1.3.5, 3.1.3.89 | ushA [ECNA114_0459] or aphA [ECNA114_4227] | -
5'-nucleotidase (CMP) | CMP + H2O → Cytidine + Phosphate | cytosol | 3.1.3.5, 3.1.3.91 | surE [ECNA114_2782] | -
Cytidine deaminase | Cytidine + H2O + H+ → Ammonium + Uridine | cytosol | 3.5.4.5 | cdd [ECNA114_2233] | -
Cytidine kinase (GTP) | Cytidine + GTP → CMP + GDP + H+ | cytosol | 2.7.1.48, 2.7.1.213 | udk [ECNA114_2164] | -
5'-nucleotidase (CMP) | CMP + H2O → Cytidine + Phosphate | periplasm | 3.1.3.5, 3.1.3.91 | ushA [ECNA114_0459] or aphA [ECNA114_4227] | -
5'-nucleotidase (dTMP) | DTMP + H2O → Phosphate + Thymidine | periplasm | 3.1.3.35, 3.1.3.89, 3.1.3.5 | ushA [ECNA114_0459] or aphA [ECNA114_4227] | -
5'-nucleotidase (dAMP) | DAMP + H2O → Deoxyadenosine + Phosphate | periplasm | 3.1.3.5, 3.1.3.89 | ushA [ECNA114_0459] or aphA [ECNA114_4227] | -
5'-nucleotidase (AMP) | AMP + H2O → Adenosine + Phosphate | cytosol | 3.1.3.5 | surE [ECNA114_2782] | -
Adenosine deaminase | Adenosine + H2O + H+ → Inosine + Ammonium | cytosol | 3.5.4.4 | ECNA114_1670 | -
Adenosine kinase | Adenosine + ATP → ADP + AMP + H+ | cytosol | 2.7.1.74, 2.7.1.20 | ECNA114_0453 | -
5'-nucleotidase (AMP) | AMP + H2O → Adenosine + Phosphate | periplasm | 3.1.3.5 | ushA [ECNA114_0459] or aphA [ECNA114_4227] | -
5'-nucleotidase (dGMP) | DGMP + H2O → Deoxyguanosine + Phosphate | periplasm | 3.1.3.5, 3.1.3.89 | ushA [ECNA114_0459] or aphA [ECNA114_4227] | -
5'-nucleotidase (GMP) | GMP + H2O → Guanosine + Phosphate | periplasm | 3.1.3.5 | ushA [ECNA114_0459] or aphA [ECNA114_4227] | -
Nicotinate-nucleotide adenylyltransferase | ATP + H+ + Nicotinate D-ribonucleotide ⇌ Deamino-NAD+ + Diphosphate | cytosol | 2.7.7.18, 2.7.7.1 | nadD [ECNA114_0579] | -
Nucleoside triphosphate pyrophosphorylase (atp) | ATP + H2O → AMP + H+ + Diphosphate | cytosol | 3.6.1.8, 3.6.1.9 | mazG [ECNA114_2818] | -
Nucleoside-triphosphatase (GTP) | GTP + H2O → GDP + H+ + Phosphate | cytosol | 3.6.1.5, 3.6.5.5, 3.6.1.15, 3.6.5.3, 3.6.5.1, 3.6.5.2, 3.6.5.6, 3.6.5.4 | yjeQ [ECNA114_4380] | -
Nucleoside-triphosphatase (GTP) (periplasm) | GTP + H2O → GDP + H+ + Phosphate | periplasm | 3.6.1.5, 3.6.5.5, 3.6.1.15, 3.6.5.3, 3.6.5.1, 3.6.5.2, 3.6.5.6, 3.6.5.4 | appA [ECNA114_1060] | -
Nucleoside triphosphate tripolyhydrolase | GTP + H2O → Guanosine + Inorganic triphosphate | cytosol | - | ECNA114_0151 | -
Nucleoside triphosphate pyrophosphorylase (gtp) | GTP + H2O → GMP + H+ + Diphosphate | cytosol | 3.6.1.8, 3.6.1.-, 3.6.1.9 | mutT [ECNA114_0092] or mazG [ECNA114_2818] | -
Ribonucleoside-diphosphate reductase (ADP) | ADP + Reduced thioredoxin → DADP + H2O + Oxidized thioredoxin | cytosol | 1.17.4.1 | ((nrdA [ECNA114_2327] and nrdB [ECNA114_2328]) and trxC [ECNA114_2655]) or ((nrdA [ECNA114_2327] and nrdB [ECNA114_2328]) and trxA [ECNA114_3919]) | -
Deoxyadenylate kinase | ATP + DAMP ⇌ ADP + DADP | cytosol | 2.7.4.11, 2.7.4.13, 2.7.4.3 | ECNA114_0453 | -
Nucleoside-diphosphate kinase (ATP:dADP) | ATP + DADP ⇌ ADP + DATP | cytosol | 2.7.4.6 | ECNA114_0453 or ndk [ECNA114_2596] | -
DATP amine hydrolysis (spontaneous) | DATP + H2O + H+ → DITP(4-) + Ammonium | cytosol | - | none (spontaneous) | -
Nucleoside-triphosphatase (dITP) | DITP(4-) + H2O → DIDP; 2'-deoxyinosine-5'-diphosphate(3-) + H+ + Phosphate | cytosol | - | yjjX [ECNA114_4636] | -
Nucleoside triphosphate pyrophosphorylase (ditp) | DITP(4-) + H2O → DIMP C10H12N4O7P + H+ + Diphosphate | cytosol | 3.6.1.66, 3.6.1.- | ECNA114_3002 | -
5'-nucleotidase (dIMP) | DIMP C10H12N4O7P + H2O → Deoxyinosine + Phosphate | cytosol | - | yfbR [ECNA114_2381] or surE [ECNA114_2782] | -
Nucleoside triphosphate pyrophosphorylase (datp) | DATP + H2O → DAMP + H+ + Diphosphate | cytosol | 3.6.1.19, 3.6.1.9 | mazG [ECNA114_2818] or ntpA [ECNA114_1929] | -
5'-nucleotidase (dAMP) | DAMP + H2O → Deoxyadenosine + Phosphate | cytosol | 3.1.3.5, 3.1.3.89 | yfbR [ECNA114_2381] or surE [ECNA114_2782] | -
Deoxyadenosine deaminase | Deoxyadenosine + H2O + H+ → Deoxyinosine + Ammonium | cytosol | 3.5.4.4 | ECNA114_1670 | -
Ribonucleoside-diphosphate reductase (ADP) (glutaredoxin) | ADP + Glutaredoxin (reduced) → DADP + Glutaredoxin (oxidized) + H2O | cytosol | - | (grxB [ECNA114_1122] and (nrdE [ECNA114_2707] and nrdF [ECNA114_2708])) or (grxC [ECNA114_3763] and (nrdE [ECNA114_2707] and nrdF [ECNA114_2708])) or (ydhD [ECNA114_1701] and (nrdE [ECNA114_2707] and nrdF [ECNA114_2708])) or (grxA [ECNA114_0791] and (nrdE [ECNA114_2707] and nrdF [ECNA114_2708])) | -
Ribonucleoside-diphosphate reductase (GDP) | GDP + Reduced thioredoxin → DGDP + H2O + Oxidized thioredoxin | cytosol | 1.17.4.1 | ((nrdA [ECNA114_2327] and nrdB [ECNA114_2328]) and trxA [ECNA114_3919]) or ((nrdA [ECNA114_2327] and nrdB [ECNA114_2328]) and trxC [ECNA114_2655]) | -
Deoxyguanylate kinase (dGMP:ATP) | ATP + DGMP ⇌ ADP + DGDP | cytosol | 2.7.4.13, 2.7.4.12, 2.7.4.8 | gmk [ECNA114_3792] | -
Nucleoside-diphosphate kinase (ATP:dGDP) | ATP + DGDP ⇌ ADP + DGTP | cytosol | 2.7.4.6 | ECNA114_0453 or ndk [ECNA114_2596] | -
Nucleoside triphosphate pyrophosphorylase (dgtp) | DGTP + H2O → DGMP + H+ + Diphosphate | cytosol | 3.6.1.-, 3.6.1.19, 3.6.1.9 | mutT [ECNA114_0092] or mazG [ECNA114_2818] | -
5'-nucleotidase (dGMP) | DGMP + H2O → Deoxyguanosine + Phosphate | cytosol | 3.1.3.5, 3.1.3.89 | yfbR [ECNA114_2381] or surE [ECNA114_2782] | -
Nucleoside triphosphate tripolyhydrolase | DGTP + H2O → Deoxyguanosine + Inorganic triphosphate | cytosol | 3.1.5.1 | ECNA114_0151 | -
Ribonucleoside-diphosphate reductase (GDP) (glutaredoxin) | GDP + Glutaredoxin (reduced) → DGDP + Glutaredoxin (oxidized) + H2O | cytosol | - | (grxA [ECNA114_0791] and (nrdE [ECNA114_2707] and nrdF [ECNA114_2708])) or (grxC [ECNA114_3763] and (nrdE [ECNA114_2707] and nrdF [ECNA114_2708])) or (grxB [ECNA114_1122] and (nrdE [ECNA114_2707] and nrdF [ECNA114_2708])) or (ydhD [ECNA114_1701] and (nrdE [ECNA114_2707] and nrdF [ECNA114_2708])) | -
Ribonucleoside-diphosphate reductase (UDP) | Reduced thioredoxin + UDP → DUDP + H2O + Oxidized thioredoxin | cytosol | 1.17.4.1 | ((nrdA [ECNA114_2327] and nrdB [ECNA114_2328]) and trxA [ECNA114_3919]) or ((nrdA [ECNA114_2327] and nrdB [ECNA114_2328]) and trxC [ECNA114_2655]) | -
Ribonucleoside-diphosphate reductase (UDP) (glutaredoxin) | Glutaredoxin (reduced) + UDP → DUDP + Glutaredoxin (oxidized) + H2O | cytosol | - | (grxA [ECNA114_0791] and (nrdE [ECNA114_2707] and nrdF [ECNA114_2708])) or (grxB [ECNA114_1122] and (nrdE [ECNA114_2707] and nrdF [ECNA114_2708])) or (grxC [ECNA114_3763] and (nrdE [ECNA114_2707] and nrdF [ECNA114_2708])) or (ydhD [ECNA114_1701] and (nrdE [ECNA114_2707] and nrdF [ECNA114_2708])) | -
Ribonucleoside-triphosphate reductase (ATP) (flavodoxin) | ATP + 2 Flavodoxin reduced + 2 H+ → DATP + 2 Flavodoxin semi oxidized + H2O | cytosol | - | (fldA [ECNA114_0623] and fpr [ECNA114_4063] and nrdD [ECNA114_4460] and nrdG [ECNA114_4459]) or (fldB [ECNA114_2937] and fpr [ECNA114_4063] and nrdD [ECNA114_4460] and nrdG [ECNA114_4459]) or (fldA [ECNA114_0623] and nrdD [ECNA114_4460]) or (fldB [ECNA114_2937] and nrdD [ECNA114_4460]) | -
Ribonucleoside-triphosphate reductase (GTP) (flavodoxin) | 2 Flavodoxin reduced + GTP + 2 H+ → DGTP + 2 Flavodoxin semi oxidized + H2O | cytosol | - | (fldA [ECNA114_0623] and fpr [ECNA114_4063] and nrdD [ECNA114_4460] and nrdG [ECNA114_4459]) or (fldB [ECNA114_2937] and fpr [ECNA114_4063] and nrdD [ECNA114_4460] and nrdG [ECNA114_4459]) or (fldA [ECNA114_0623] and nrdD [ECNA114_4460]) or (fldB [ECNA114_2937] and nrdD [ECNA114_4460]) | -
Diguanylate cyclase | 2 GTP → Cyclic diguanosine monophosphate + 2 Diphosphate | cytosol | - | yfeA [ECNA114_2475] or ECNA114_0361 or yneF [ECNA114_1605] or yeaJ [ECNA114_1832] or yedQ [ECNA114_1905] or yeaI [ECNA114_1831] or yliF [ECNA114_0776] | -

Genes: cpdB, nudE, nudF, apt, ECNA114_1080, ECNA114_1670, ECNA114_3819, ECNA114_0453, cyaA, ECNA114_2056, apaH, lysS1, codA, dcd, cdd, gmk, udk, cmk, ECNA114_1155, ECNA114_2237, ECNA114_2236, ECNA114_1409, deoA, deoD, dut, yfaO, ECNA114_0456, ygfP, ECNA114_0258, ECNA114_0117, ECNA114_0014, ECNA114_2907, ygeT, ECNA114_2909, rutE, ydfG, yfbR, surE, yjjG, ndk, ushA, aphA, nadD, yjeQ, yjjX, mazG, ECNA114_1805, ntpA, appA, ECNA114_3002, mutT, ECNA114_0151, dos, rutC, xapA, nrdA, nrdB, trxC, trxA, grxB, nrdE, nrdF, grxC, ydhD, grxA, udp, fldA, fpr, nrdD, nrdG, fldB, ECNA114_1083, rutF, thyA, pyrH, upp, ycdL, yfeA, ECNA114_0361, yneF, yeaJ, yedQ, yeaI, yliF

Subsystem: Nucleotide Salvage Pathway